a cis-docos-3-enoyl-[acp] (cpd28459) in ModelSEED biochemistry

formula C36H66N3O9PR2S, charge 0; SMILES *[NH2+][C@@H](COP(=O)([O-])OCC(C)(C)[C@@H](O)C(=O)NCCC(=O)NCCSC(=O)C/C=C\CCCCCCCCCCCCCCCCCC)C(*)=O

Synonyms: a (3Z)-docos-3-enoyl-[acp]; cis-delta3-behenoyl-ACPs

MetaCyc cis-delta3-behenoyl-ACPs

Formed in:
- a trans-docos-2-enoyl-[acp] <=> a cis-docos-3-enoyl-[acp] (rxn26618)
Consumed in:
- Malonyl-acyl-carrierprotein- + a cis-docos-3-enoyl-[acp] <=> CO2 + Holo-ACP-Synthases + a cis-delta5-3-oxo-C24:1-[acp] (rxn26599, EC 2.3.1.41)
- Malonyl-acyl-carrierprotein- + a cis-docos-3-enoyl-[acp] <=> CO2 + ACP + a cis-delta5-3-oxo-C24:1-[acp] (rxn41485, EC 2.3.1.cu)